Photodynamic therapy-induced AP-1 survival signaling
Homo sapiens pathway, WikiPathways WP3611
Classified as: cancer; altered regulatory pathway

Photodynamic therapy may induce an acute stress response mediated by mitogen-activated protein kinase kinase kinase 5 (MAP3K5), its downstream MAPKs that target c-Jun N-terminal kinase (JNK, MAPK8) and p38MAPK, and the transcription factors of the activator protein 1 (AP-1) family.

How the pathway is wired:
- (TNF, TNFRSF1A) leads to (TRAF6, TRAF5, TRAF2)
- (TRAF6, TRAF5, TRAF2) leads to MAP3K5
- MAP3K5 leads to (MAP2K7, MAP2K4)
- MAP3K5 leads to (MAP2K3, MAP2K6)
- (MAP2K7, MAP2K4) leads to MAPK8
- MAPK8 leads to NFE2L2
- MAPK8 leads to (ELK1, JUN, ATF2)
- MAPK8 inhibits Anti-apoptosis (CFLAR, BCL2L1, MCL1, BCL2)
- MAPK8 leads to Pro-apoptosis (BID, BAK1, BCL2L11, TP53, BAX, BMF)
- (ELK1, JUN, ATF2) leads to (CCND1, CCNA2, CCNE1, EGFR, HBEGF, FGF7, FASLG, FAS, RB1, TP53, CDKN1A, BCL2, BCL2L1, BCL2L11, BCL3, CDKN2A)
- (ELK1, JUN, ATF2) leads to (PDGFRA, IL6, HSP90AA1, IL2, IFNG, TNFSF10, MMP2, FOS, TNF)
- (ELK1, JUN, ATF2) leads to (JUNB, FOS, TNF)
- (MAP2K3, MAP2K6) leads to Apoptosis, inflammation, differentiation (MAPK11, MAPK13, MAPK12, MAPK14)
- ROS leads to MAP3K5

Members (50): TRAF6, PDGFRA, MAPK11, JUNB, IL6, HSP90AA1, IL2, TRAF5, IFNG, TNFSF10, TNF, CCND1, TRAF2, MAPK13, FOS, MMP2, MAPK12, MAP2K7, MAPK14, MAP2K3, MAP3K5, MAP2K4, MAP2K6, TNFRSF1A, CCNA2, CCNE1, EGFR, HBEGF, FGF7, FASLG, FAS, RB1, TP53, CDKN1A, BCL2, BCL2L1, BCL2L11, BCL3, CDKN2A, BID, CFLAR, NFE2L2, BAK1, BAX, MCL1, BMF, ELK1, JUN, ATF2, MAPK8

Diagram labels: Proliferation and inflammation; Antioxidant response; Gene transcription
References:
- Weijer R et al. (2015) Low-power photodynamic therapy induces survival signaling in perihilar cholangiocarcinoma cells. BMC Cancer. PMID 26705830
- Broekgaarden M et al. (2015) Tumor cell survival pathways activated by photodynamic therapy: a molecular basis for pharmacological inhibition strategies. Cancer Metastasis Rev. PMID 26516076